Leucine--tRNA ligase, cytoplasmic (LARS, UniProt Q9P2J5)

Organism: Homo sapiens
EC: 6.1.1.4

Function:
Catalyzes the specific attachment of an amino acid to its cognate tRNA in a two step reaction: the amino acid (AA) is first activated by ATP to form AA-AMP and then transferred to the acceptor end of the tRNA. Exhibits a post-transfer editing activity to hydrolyze mischarged tRNAs.

Reactions catalysed:
Adenosine triphosphate + L-Leucine + tRNA(Leu) => Adenosine monophosphate + Pyrophosphate + L-Leucyl-tRNA(Leu)